Organism: Bacillus cereus (strain 03BB102)

Sub-pathway: sulfite from sulfate
Member: Adenosine 5'-phosphosulfate reductase, gene cysH (BCA_1478), UniProt C1EMR8, EC 1.8.4.10
  [thioredoxin]-disulfide + sulfite + AMP + 2 H(+) = adenosine 5'-phosphosulfate + [thioredoxin]-dithiol [RHEA:21976]
  Cofactors: [4Fe-4S] cluster
  Location: Cytoplasm
  Evidence for the pathway: by sequence model
Step 1 of 3: Sulfate adenylyltransferase, gene sat (BCA_1479), UniProt C1EMR9, EC 2.7.7.4
  sulfate + ATP + H(+) = adenosine 5'-phosphosulfate + diphosphate [RHEA:18133]
  Evidence for the pathway: by sequence model

Pathway: hydrogen sulfide biosynthesis (sulfur metabolism) in Bacillus cereus (strain 03BB102).
